Aromatic compound metabolism in Cupriavidus sp. (strain PS12)

Class: Aromatic compound metabolism

Member: Chlorobenzene dioxygenase subunit alpha, gene tecA1, UniProt O24676, EC 1.14.12.26
  chlorobenzene + NADH + O2 + H(+) = (1R,2R)-3-chlorocyclohexa-3,5-diene-1,2-diol + NAD(+) [RHEA:57512] PMID:11526005, PMID:9249026
  Cofactors: [2Fe-2S] cluster, Fe cation
  Evidence for the pathway: curator inference
Member: Chlorobenzene dioxygenase subunit beta, gene tecA2, UniProt O24677, EC 1.14.12.26
  chlorobenzene + NADH + O2 + H(+) = (1R,2R)-3-chlorocyclohexa-3,5-diene-1,2-diol + NAD(+) [RHEA:57512] PMID:11526005, PMID:9249026
  Function: Part of the oxygenase component of the chlorobenzene dioxygenase system that catalyzes the dihydroxylation of a range of aromatic compounds, including chlorinated benzenes and toluenes, and dinuclear aromatics such as biphenyl and dibenzo-p-dioxin (PubMed:11526005, PubMed:9249026, PubMed:9791099). The beta subunit is not directly involved in the control of substrate specificity (PubMed:9791099).
  Evidence for the pathway: curator inference
Member: Chlorobenzene dioxygenase, ferredoxin component, gene tecA3, UniProt O24678
  Cofactors: [2Fe-2S] cluster
  Function: Part of the chlorobenzene dioxygenase system that catalyzes the dihydroxylation of a range of aromatic compounds, including chlorinated benzenes and toluenes, and dinuclear aromatics such as biphenyl and dibenzo-p-dioxin.
  Evidence for the pathway: curator inference
Member: Chlorobenzene dioxygenase, ferredoxin reductase component, gene tecA4, UniProt O24679, EC 1.18.1.3
  2 reduced [2Fe-2S]-[ferredoxin] + NAD(+) + H(+) = 2 oxidized [2Fe-2S]-[ferredoxin] + NADH [RHEA:16521]
  Cofactors: FAD
  Evidence for the pathway: curator inference
Member: Chlorobenzene dihydrodiol dehydrogenase, gene tecB, UniProt O69264, EC 1.3.1.119
  (1R,2R)-3-chlorocyclohexa-3,5-diene-1,2-diol + NAD(+) = 3-chlorocatechol + NADH + H(+) [RHEA:57608] PMID:11526005, PMID:15774876
  Function: Can transform various dihydrodiols of chlorobenzenes and chlorotoluenes into the respective catechols.
  Evidence for the pathway: curator inference
